Relations of Homo sapiens RBPJ in PhosphoSitePlus, through Pathway Commons

RBPJ has its phosphorylation controlled by MAPK14 [PMID 22302987].